SynGO synapse annotation of Lrp8
GO-CAM causal activity model. Organism: Mus musculus.
Rationale: Figure 3a-c: field recordings from Schaffer collateral synapses in wildtype and exon-19 mutant mice showed no significant differences of synaptic transmission, paired-pulse facilitation, and TBS-induced LTP between wild-type and Apoer2 (ex19) and Apoer2 (Δex19) mice. Figure 3d-e: In response to Reelin, Apoer2 (ex19) mice showed a robust increase in LTP induction (Figure 3D), which was completely abrogated in the neuroanatomically indistinguishable Apoer2 (Δex19) mutant (Figure 3E). Figure 3f: Reelin potentiates NMDA receptor-mediated pEPSPs recorded in area CA1 when AMPA receptors are blocked with CNQX. Wild-type and Apoer2 (ex19) mice showed a similarly significant increase in NMDA receptor potentials upon Reelin perfusion, which was maintained longer in the Apoer2 (ex19) mutants. By contrast, the Apoer2 (Δex19) mutant showed no elevation of NMDA receptor-dependent potentials above baseline synaptic responses. Figure 6: immunoprecipitation assays in HEK293 cells showed Apoer2 (LRP8) can interact with proteins PSD-95 (DLG4) and NR2A. Authors conclude: "Taken together, these data indicate that LTP enhancement by Reelin involves a molecular mechanism that is dependent upon the alternatively spliced exon 19 (of Apoer2). In addition, this mechanism involves, at least in part, the modulation of NMDA receptor functions.". Experimental description: M&M: "Hippocampal Slice Preparation and CA1 Electrophysiology - Hippocampal slice preparations and LTP measurements were performed on 3-month-old mice essentially as previously described"
Gene products: Lrp8

Annotated activities:
1. activity of Lrp8 [cell-based assay, direct assay, field potential recording, knockout, over expression analysis: PMID 16102539]
   part of: obsolete regulation of postsynaptic neurotransmitter receptor activity (occurs in Schaffer collateral - CA1 synapse) [PMID 16102539]